Organism: Staphylococcus haemolyticus (strain JCSC1435)

Member: Aminopyrimidine aminohydrolase, gene tenA (SH0940), UniProt Q4L7X6, EC 3.5.99.2
  4-amino-5-aminomethyl-2-methylpyrimidine + H2O = 4-amino-5-hydroxymethyl-2-methylpyrimidine + NH4(+) [RHEA:31799]
  thiamine + H2O = 5-(2-hydroxyethyl)-4-methylthiazole + 4-amino-5-hydroxymethyl-2-methylpyrimidine + H(+) [RHEA:17509]
  Function: Catalyzes an amino-pyrimidine hydrolysis reaction at the C5' of the pyrimidine moiety of thiamine compounds, a reaction that is part of a thiamine salvage pathway. Thus, catalyzes the conversion of 4-amino-5-aminomethyl-2-methylpyrimidine to 4-amino-5-hydroxymethyl-2-methylpyrimidine (HMP). Is also able to catalyze the hydrolytic cleavage of thiamine; however, this thiaminase activity may not be physiologically relevant. Therefore, is probably involved in the regeneration of the thiamine pyrimidine from thiamine degraded products present in the environment, rather than in thiamine degradation.
  Evidence for the pathway: by similarity
Member: Thiazole synthase, gene thiG (SH0562), UniProt Q4L904, EC 2.8.1.10
  [ThiS sulfur-carrier protein]-C-terminal-Gly-aminoethanethioate + 2-iminoacetate + 1-deoxy-D-xylulose 5-phosphate = [ThiS sulfur-carrier protein]-C-terminal Gly-Gly + 2-[(2R,5Z)-2-carboxy-4-methylthiazol-5(2H)-ylidene]ethyl phosphate + 2 H2O + H(+) [RHEA:26297]
  Location: Cytoplasm
  Evidence for the pathway: by sequence model
Member: Probable tRNA sulfurtransferase, gene thiI (SH1210), UniProt Q4L756, EC 2.8.1.4
  [ThiI sulfur-carrier protein]-S-sulfanyl-L-cysteine + a uridine in tRNA + 2 reduced [2Fe-2S]-[ferredoxin] + ATP + H(+) = [ThiI sulfur-carrier protein]-L-cysteine + a 4-thiouridine in tRNA + 2 oxidized [2Fe-2S]-[ferredoxin] + AMP + diphosphate [RHEA:24176]
  [ThiS sulfur-carrier protein]-C-terminal Gly-Gly-AMP + S-sulfanyl-L-cysteinyl-[cysteine desulfurase] + AH2 = [ThiS sulfur-carrier protein]-C-terminal-Gly-aminoethanethioate + L-cysteinyl-[cysteine desulfurase] + A + AMP + 2 H(+) [RHEA:43340]
  Location: Cytoplasm
  Function: Catalyzes the ATP-dependent transfer of a sulfur to tRNA to produce 4-thiouridine in position 8 of tRNAs, which functions as a near-UV photosensor. Also catalyzes the transfer of sulfur to the sulfur carrier protein ThiS, forming ThiS-thiocarboxylate. This is a step in the synthesis of thiazole, in the thiamine biosynthesis pathway. The sulfur is donated as persulfide by IscS.
  Evidence for the pathway: by sequence model

Sub-pathway: 4-methyl-5-(2-phosphoethyl)-thiazole from 5-(2-hydroxyethyl)-4-methylthiazole
Step 1 of 1: Hydroxyethylthiazole kinase, gene thiM (SH0942), UniProt Q4L7X4, EC 2.7.1.50
  5-(2-hydroxyethyl)-4-methylthiazole + ATP = 4-methyl-5-(2-phosphooxyethyl)-thiazole + ADP + H(+) [RHEA:24212]
  Cofactors: Mg(2+)
  Function: Catalyzes the phosphorylation of the hydroxyl group of 4-methyl-5-beta-hydroxyethylthiazole (THZ).
  Evidence for the pathway: by sequence model

Sub-pathway: thiamine phosphate from 4-amino-2-methyl-5-diphosphomethylpyrimidine and 4-methyl-5-(2-phosphoethyl)-thiazole
Step 1 of 1: Thiamine-phosphate synthase, gene thiE (SH0943), UniProt Q4L7X3, EC 2.5.1.3
  2-[(2R,5Z)-2-carboxy-4-methylthiazol-5(2H)-ylidene]ethyl phosphate + 4-amino-2-methyl-5-(diphosphooxymethyl)pyrimidine + 2 H(+) = thiamine phosphate + CO2 + diphosphate [RHEA:47844]
  2-(2-carboxy-4-methylthiazol-5-yl)ethyl phosphate + 4-amino-2-methyl-5-(diphosphooxymethyl)pyrimidine + 2 H(+) = thiamine phosphate + CO2 + diphosphate [RHEA:47848]
  4-methyl-5-(2-phosphooxyethyl)-thiazole + 4-amino-2-methyl-5-(diphosphooxymethyl)pyrimidine + H(+) = thiamine phosphate + diphosphate [RHEA:22328]
  Cofactors: Mg(2+)
  Evidence for the pathway: by sequence model

Pathway: thiamine diphosphate biosynthesis (cofactor biosynthesis) in Staphylococcus haemolyticus (strain JCSC1435).
